MRX19 (SGD:S000002342)
GO-CAM causal activity model. Organism: Saccharomyces cerevisiae S288C.

Annotated activities:
- MRX19 acts in proton transmembrane transport [genetic interaction: PMID 20197279]
- MRX19 has no recorded molecular function [no data found: GO_REF:0000015]
- MRX19 acts in potassium ion transport [genetic interaction: PMID 20197279]
Other statements:
- MRX19 (located in mitochondrial inner membrane) [direct assay: PMID 20197279]